Decarboxytetracenomycin F1 (cpd09127) in ModelSEED biochemistry

formula C19H13O5, charge -1, mass 322.0; SMILES Cc1cc(O)cc2cc3cc4cc(O)cc(O)c4c([O-])c3c(O)c12; InChIKey IZTAZGJFNCFHEM-UHFFFAOYSA-M

KEGG C12374

Formed in:
- H+ + Tetracenomycin F1 <=> CO2 + Decarboxytetracenomycin F1 (rxn04539)
Consumed in:
- Decarboxytetracenomycin F1 => Tetracenomycin F1 (rxn07145)